Caption: Phytohormone pathways important for seed development are represented in two contrasting genotypes of ricebeans on the basis of their expression and involvement in the enriched KEGG pathways. (A) Auxin signaling pathway. (B) Cytokinin pathway. (C) Ethylene pathway. (D) Gibberellic acid pathway.
Paper: Transcriptome Analysis Reveals Key Pathways and Candidate Genes Controlling Seed Development and Size in Ricebean (Vigna umbellata). Sachin Kumar Verma, et al. Front Genet. 2021;12:791355. PMC8815620, F8
Pathway figure: Transcriptome Analysis Reveals Key Pathways and Candidate Genes Controlling Seed Development and Size in Ricebean (Vigna umbellata)
